Reaction: L-serine = L-cysteine
Not balanced or not checked.
Compounds:
- L-serine (MNXM737787; chebi:33384), C3H7NO3, charge 0, SMILES [NH3+][C@@H](CO)C(=O)[O-]
- L-cysteine (MNXM738068; chebi:35235), C3H7NO2S, charge 0, SMILES [NH3+][C@@H](CS)C(=O)[O-]

The same reaction in each source database:
- ModelSEED: L-Serine = L-Cysteine

Names: R02818

Source identifiers: ModelSEED rxn15366
MetaNetX MNXR173314
